Organism: Caulobacter vibrioides (strain NA1000 / CB15N) (Caulobacter crescentus)

Sub-pathway: N-formimidoyl-L-glutamate from L-histidine
Step 1 of 3: Histidine ammonia-lyase, gene hutH (CCNA_01010), UniProt B8H2S1, EC 4.3.1.3
  L-histidine = trans-urocanate + NH4(+) [RHEA:21232]
  Location: Cytoplasm
  Evidence for the pathway: by sequence model
Step 2 of 3: Urocanate hydratase, gene hutU (CCNA_01008), UniProt B8H2R9, EC 4.2.1.49
  4-imidazolone-5-propanoate = trans-urocanate + H2O [RHEA:13101]
  Cofactors: NAD(+)
  Location: Cytoplasm
  Evidence for the pathway: by sequence model
Step 3 of 3: Imidazolonepropionase, gene hutI (CCNA_01011), UniProt B8H2S2, EC 3.5.2.7
  4-imidazolone-5-propanoate + H2O = N-formimidoyl-L-glutamate [RHEA:23660]
  Cofactors: Zn(2+), Fe(3+)
  Location: Cytoplasm
  Evidence for the pathway: by sequence model

Pathway: L-histidine degradation into L-glutamate (amino-acid degradation) in Caulobacter vibrioides (strain NA1000 / CB15N) (Caulobacter crescentus).
